Arginine metabolism is increased in the idiopathic pulmonary fibrosis (IPF) lung
Metabolic heterogeneity of idiopathic pulmonary fibrosis: a metabolomic study. Yidan D Zhao, et al. BMJ Open Respir Res. 2017;4(1):e000183. PMC5531310, Figure 2

Arginine metabolism is increased in the idiopathic pulmonary fibrosis (IPF) lung. (A) The classical arginine metabolic pathway. (B) In all graphs, the metabolic data for control lung (NL) are shown in green boxes, and data for IPF lung are represented in purple boxes. Quantities are in arbitrary units specific to the internal standards for each quantified metabolite and normalised to protein concentration (n=8 for each box; y-axis label of metabolic changes is shown as counts×106). We found significantly increased polyamines putrescine and spermidine as well as increased 4-hydroxyproline and creatine (p<0.05, increase highlighted in red open box and decrease in green open box). Increased polyamine levels indicate increased cell proliferation, and creatine may provide some of the energy required. Increased 4-hydroxyproline is a marker of fibrosis. Decreased aspartate and fumarate may indicate that arginine metabolism is shuttling intermediates away from the tricarboxylic acid cycle. 5-MTA, 5′-methylthioadenosine; ECM, extracellular matrix; OAT,Ornithine aminotransferase.

Possible Homo sapiens genes, matched automatically to the figure's text: ARG1, ARG2, OAT
